Curated chemical-gene interactions, Comparative Toxicogenomics Database
Organism: Homo sapiens

The compound binds to protein:
- ESR1 (PMID 35631411)

Compound: bursehernin (MeSH C023816)
